Pathway figure: Differentially expressed genes involved in hormone signal pathway at 2 days post-inoculation (dpi) in the susceptible and resistant cucumber
Paper: Redox Status, JA and ET Signaling Pathway Regulating Responses to Botrytis cinerea Infection Between the Resistant Cucumber Genotype and Its Susceptible Mutant. Yuting Yang, et al. Front Plant Sci. 2020;11:559070. PMC7546314, Figure 5
Candidate Homo sapiens genes, from OCR of the figure and alias matching: LOX, ZNF346, MYC, KLK15, ERF

Caption: Differentially expressed genes involved in hormone signal pathway at 2 days post-inoculation (dpi) in the susceptible and resistant cucumber. DEGs in ET signal (A) and JA signal (B). (C) Simplified ET signal transduction induced by B. cinerea infection. (D) Simplified JA signal transduction induced by B. cinerea infection. 13-HPOT (13(S)-9(Z), ll(E), 15(Z)-Hydroperoxyoctade-catrienoic acid); LOX (Lipoxygenase); JA (jasmonate); JAR1 (jasmonate resistant 1); SCF (Skp/Cullin/F-box); COI1 (coronatine-insensitive 1); JA-Ile (jasmonate-isoleucine); JAZ (jasmonate ZIM domain protein); MYC (MYC transcription factor); SAM (S′ adenosyl-l-methionine); ACS (1-aminocyclopropane-1-carboxylic acid synthase); ACC (1-aminocyclopropane-1-carboxylic acid); ACO (1- aminocyclopropane-1-carboxylate oxidase); ET (ethylene); ETR1 (ethylene-response gene 1); CTR1 (constitutive triple response); EIN3 (ethylene insensitive 3); ERF (ethylene-responsive transcription factor). Red box represented up-regulation of genes.
